UQCRB: pathway-derived functional interactions
Reactome functional interaction network. Organism: Homo sapiens.

- UQCRB acts on [catalysis, same complex, shared input] CYC1, UQCRC1, UQCRC2, UQCRH.
- UQCRB acts on [catalysis] CYCS.
- UQCRB is acted on by [activation] BCS1L, LETM1, TTC19.
- UQCRB is functionally linked, without direction, to [same complex, shared input] MT-CYB, UQCC3, UQCR10, UQCR11, UQCRFS1, UQCRQ.
- UQCRB is functionally linked, without direction, to [shared input] UQCC1, UQCC2, UQCC5, UQCC6.